Organism: Homo sapiens
Source: UniProt family, family

Members (4):
- NACA, NACA2, NACA4P, NACAD

Category: NAC-alpha